Pathway: dTTP biosynthesis
Organism: Lactococcus lactis subsp. lactis (strain IL1403) (Streptococcus lactis)

Class: Pyrimidine metabolism

Member: Thymidylate synthase, gene thyA (LL1541), UniProt P19368, EC 2.1.1.45
  dUMP + (6R)-5,10-methylene-5,6,7,8-tetrahydrofolate = 7,8-dihydrofolate + dTMP [RHEA:12104]
  Location: Cytoplasm
  Evidence for the pathway: by sequence model
